MNXR156019: Sphingosine N-acyltransferase

Reaction: N-(octadecanoyl)-sphinganine (MNXM1092865) + CoA (MNXM727276) = octadecanoyl-CoA (MNXM1104352) + sphinganine (MNXM733692)
Not balanced or not checked.
Compounds:
- N-(octadecanoyl)-sphinganine (MNXM1092865; biggM:dhcrm_pf_18_0_18_0)
- CoA (MNXM727276; chebi:57287), C21H32N7O16P3S, charge -4, SMILES CC(C)(COP(=O)([O-])OP(=O)([O-])OC[C@H]1O[C@@H](N2C=NC3=C2N=CN=C3N)[C@H](O)[C@@H]1OP(=O)([O-])[O-])[C@@H](O)C(=O)NCCC(=O)NCCS
- octadecanoyl-CoA (MNXM1104352; chebi:57394), C39H66N7O17P3S, charge -4, SMILES CCCCCCCCCCCCCCCCCC(=O)SCCNC(=O)CCNC(=O)[C@H](O)C(C)(C)COP(=O)([O-])OP(=O)([O-])OC[C@H]1O[C@@H](N2C=NC3=C2N=CN=C3N)[C@H](O)[C@@H]1OP(=O)([O-])[O-]
- sphinganine (MNXM733692; chebi:57817), C18H40NO2, charge 1, SMILES CCCCCCCCCCCCCCC[C@@H](O)[C@@H]([NH3+])CO

The same reaction in each source database:
- BiGG DSAT_stcoa (Sphingosine N-acyltransferase): Coenzyme A + H+ + N-(octadecanoyl)-sphinganine = Stearoyl-CoA (n-C18:0CoA) + Sphinganine C18H40NO2
